IL33-signaling pathway (Human)
Organism: Homo sapiens
Type: Gene Ontology causal activity model

Steps, upstream to downstream:
1. cytokine activity, enabled by IL33 [PMID 27830702]
   input: IL33R [PMID 16286016]
   occurs in: extracellular region [PMID 27830702]
   part of: interleukin-33-mediated signaling pathway [GO_REF:0000024]
   directly positively regulates (+) step 2 (IL33R cytokine receptor activity) [PMID 27830702]

2. cytokine receptor activity, enabled by IL33R [PMID 10191101]
   occurs in: plasma membrane [PMID 16286016]
   part of: interleukin-33-mediated signaling pathway [PMID 16286016]
   directly positively regulates (+) step 3 (IL1RAP coreceptor activity) [PMID 10191101]

3. coreceptor activity, enabled by IL1RAP [PMID 10854325]
   occurs in: plasma membrane [PMID 10854325]
   part of: interleukin-33-mediated signaling pathway [PMID 17675517]
   directly positively regulates (+) step 4 (MYD88 molecular adaptor activity) [PMID 10854325]

4. molecular adaptor activity, enabled by MYD88 [PMID 16751103]
   input: IRAK4 [PMID 20485341]
   occurs in: cytoplasm [PMID 9430229]
   part of: interleukin-33-mediated signaling pathway [PMID 18802081]
   directly positively regulates (+) step 5 (IRAK4 protein serine/threonine kinase activity) [PMID 16751103]

5. protein serine/threonine kinase activity, enabled by IRAK4 [PMID 11960013]
   input: IRAK1 [PMID 11960013]
   occurs in: cytoplasm [PMID 20485341]
   part of: interleukin-33-mediated signaling pathway [PMID 11960013]
   directly positively regulates (+) step 6 (IRAK1 protein serine/threonine kinase activity) [PMID 11960013]

6. protein serine/threonine kinase activity, enabled by IRAK1 [PMID 14625308]
   input: IRAK1 [PMID 14625308]
   occurs in: cytoplasm [PMID 14625308]
   part of: interleukin-33-mediated signaling pathway [PMID 31435003]
   directly positively regulates (+) step 7 (TRAF6 ubiquitin protein ligase activity) [PMID 14625308]

7. ubiquitin protein ligase activity, enabled by TRAF6 [PMID 18758450]
   input: MAP3K7 [PMID 18758450]
   occurs in: cytoplasm [PMID 22851693]
   part of: interleukin-33-mediated signaling pathway [PMID 31435003]
   directly positively regulates (+) step 8 (MAP3K7 MAP kinase activity) [PMID 18758450]

8. MAP kinase activity, enabled by MAP3K7 [PMID 11865055]
   occurs in: cytoplasm [PMID 12242293]
   part of: interleukin-33-mediated signaling pathway [PMID 20532808]

Gene products: IL1RAP, IL33, IL33R, IRAK1, IRAK4, MAP3K7, MYD88, TRAF6